Signaling with Wnt (in posterior side of EMS cell) ( C. elegans endoderm induction Wnt signaling pathway Diagram )

Organism: Caenorhabditis elegans
Source: INOH (Pathway Commons 12) MI0032968

References, PMID: 12210516

Steps, following the curated links (steps without a link are placed after those that make their inputs):

(1) Dissociation
Reaction: POP-1 + UNC-37 => UNC-37 + POP-1
Location: nucleus
References, PMID: 11742996, 12210516
Follows, from another pathway: Signaling without Wnt (in anterior side of EMS cell) ( C. elegans endoderm induction Wnt signaling pathway Diagram )
Leads to: step 2

(2) Binding
Reaction: WRM-1 + POP-1 => WRM-1:POP-1 {form 1}
Location: nucleus
Where:
  WRM-1:POP-1 {form 1} = complex of WRM-1, POP-1
References, PMID: 12210516

(3) Binding
Reaction: MOM-5 [integral component of plasma membrane] + MOM-2 {palmitoylated} [extracellular] => MOM-2:MOM-5 [plasma membrane]
Where:
  MOM-2:MOM-5 = complex of MOM-2 {palmitoylated}, MOM-5
References, PMID: 15473860, 9288750
Follows, from another pathway: Wnt secretory pathway (in P2 cell at the 4-cell stage) ( C. elegans endoderm induction Wnt signaling pathway Diagram )

(4) Transcription
Template: coding region of end-1 gene (IGS_0000077)
Product: end-1 transcript (IGS_0000037) (RNA)
Location: nucleus
References, PMID: 12210516

(5) Activation
Reaction: SGG-1 (gsk-3) => SGG-1 (gsk-3)
Location: cytosol
References, PMID: 12210516

Members (5): gsk-3, mom-2, pop-1, unc-37, wrm-1
Homo sapiens genes: IGS_0000037, IGS_0000077, O16147